A-kinase anchor protein 7 isoforms alpha and beta (gene AKAP7, UniProt O43687, HMDBP07436, locus 6q23); also called A-kinase anchor protein 18 kDa, AKAP 18, AKAP-7 isoforms alpha and beta, Protein kinase A-anchoring protein 7 isoforms alpha/beta

Organism: Homo sapiens
Location: Lipid- anchor; Isoform Beta:Apical cell membrane
General function: Involved in protein kinase A binding
Specific function: Targets the cAMP-dependent protein kinase (PKA) to the plasma membrane, and permits functional coupling to the L-type calcium channel
Domains: AKAP7_RIRII_bdg (PF10470)

Associated metabolites
Calcium; Cyclic AMP

References
PMID 14574404, PMID 14702039, PMID 15489334, PMID 9545239, PMID 10613906